A compound

Properties:
Formula: C20H32O2
Exact mass: 304.2402
Mol weight: 304.47

Reactions:
ent-2alpha-Hydroxyisokaurene + Oxygen + [Reduced NADPH---hemoprotein reductase] <=> this compound + H2O + [Oxidized NADPH---hemoprotein reductase] (R11978, EC 1.14.14.76)
ent-Isokaurene + 2 Oxygen + 2 [Reduced NADPH---hemoprotein reductase] <=> this compound + 2 [Oxidized NADPH---hemoprotein reductase] + 2 H2O (R12058, EC 1.14.14.76)

Pathways:
Diterpenoid biosynthesis (map00904)
Biosynthesis of secondary metabolites (map01110)

Name of this compound: ent-2alpha,3alpha-Dihydroxyisokaurene
KEGG compound C21831
Also called: ent-Isokaurene-2beta,3beta-diol
